Pathway: Thiamine metabolism - Homo sapiens (human)
KEGG pathway hsa00730
Organism: Homo sapiens (human) (Eukaryotes > Animals > Mammals > Primates)
Class: Metabolism > Metabolism of cofactors and vitamins

Reactions:
* Thiamin monophosphate => Thiamine. Thiamin monophosphate + H2O <=> Thiamine + Orthophosphate (R02135, EC 3.1.3.1, 3.1.3.2). Catalysed by alkaline phosphatase: ALPI (248), ALPL (249), ALPP (250), ALPG (251); low molecular weight phosphotyrosine protein phosphatase: ACP1 (52).
* Thiamine => Thiamin diphosphate. ATP + Thiamine <=> AMP + Thiamin diphosphate (R00619, EC 2.7.6.2). Catalysed by thiamine pyrophosphokinase: TPK1 (27010).
* Thiamin diphosphate => Thiamin monophosphate. Thiamin diphosphate + H2O <=> Thiamin monophosphate + Orthophosphate (R00615, EC 3.6.1.15). Catalysed by nucleoside-triphosphatase: NTPCR (84284).
* Thiamin triphosphate => Thiamin diphosphate. Thiamin triphosphate + H2O <=> Thiamin diphosphate + Orthophosphate (R00618, EC 3.6.1.28). Catalysed by thiamine-triphosphatase: THTPA (79178).
* Thiamin diphosphate => Thiamin triphosphate. Thiamin diphosphate + ADP <=> Thiamin triphosphate + AMP (R11319, EC 2.7.4.3). Catalysed by adenylate kinase: AK7 (122481), AK8 (158067), AK1 (203), AK2 (204), AK4 (205), AK5 (26289).
* [Enzyme]-cysteine + L-Cysteine => [Enzyme]-S-sulfanylcysteine. [Enzyme]-cysteine + L-Cysteine <=> [Enzyme]-S-sulfanylcysteine + L-Alanine (R07460, EC 2.8.1.7). Catalysed by cysteine desulfurase: NFS1 (9054).

Compounds on the reference map, across all species:
NAD+; Pyridoxal phosphate; Pyruvate; Glycine; Thiamin diphosphate; L-Tyrosine; L-Cysteine; D-Glyceraldehyde 3-phosphate; Thiamine; Thiamin monophosphate; 4-Amino-5-hydroxymethyl-2-methylpyrimidine; Thiamine acetic acid; Thiamin triphosphate; Aminoimidazole ribotide; 5-(2-Hydroxyethyl)-4-methylthiazole; 4-Methyl-5-(2-phosphooxyethyl)thiazole; 4-Amino-2-methyl-5-(phosphooxymethyl)pyrimidine; 4-Amino-5-hydroxymethyl-2-methylpyrimidine diphosphate; Thiamine aldehyde; 1-Deoxy-D-xylulose 5-phosphate; Iminoglycine; Sulfur-carrier protein; [Enzyme]-cysteine; [Enzyme]-S-sulfanylcysteine; Adenylyl-[sulfur-carrier protein]; Thiocarboxy-[sulfur-carrier protein]; N-Formyl-4-amino-5-aminomethyl-2-methylpyrimidine; 2-[(2R,5Z)-2-Carboxy-4-methylthiazol-5(2H)-ylidene]ethyl phosphate; 2-(2-Carboxy-4-methylthiazol-5-yl)ethyl phosphate; 4-Amino-5-aminomethyl-2-methylpyrimidine; ADP-5-ethyl-4-methylthiazole-2-carboxylate

Drugs:
* Asfotase alfa (USAN/INN); Ilofotase alfa (USAN/INN); Efzimfotase alfa (USAN/INN)

Related pathways:
* Glycolysis / Gluconeogenesis; Purine metabolism; Glycine, serine and threonine metabolism; Cysteine and methionine metabolism; Phenylalanine, tyrosine and tryptophan biosynthesis; Vitamin B6 metabolism

References:
* Kawasaki Y et al. Biosynthesis of hydroxymethylpyrimidine pyrophosphate in Saccharomyces cerevisiae. Curr Genet 47:156-62 (2005) doi:10.1007/s00294-004-0557-x
* Park JH et al. Biosynthesis of the thiazole moiety of thiamin pyrophosphate (vitamin B1). Biochemistry 42:12430-8 (2003) doi:10.1021/bi034902z
* Begley TP et al. Thiamin biosynthesis: still yielding fascinating biological chemistry. Biochem Soc Trans 40:555-60 (2012) doi:10.1042/BST20120084
* Wightman R and Meacock PA. The THI5 gene family of Saccharomyces cerevisiae: distribution of homologues among the hemiascomycetes and functional redundancy in the aerobic biosynthesis of thiamin from pyridoxine. Microbiology 149:1447-60 (2003) doi:10.1099/mic.0.26194-0
* Chatterjee A et al. Saccharomyces cerevisiae THI4p is a suicide thiamine thiazole synthase. Nature 478:542-6 (2011) doi:10.1038/nature10503
* Jurgenson CT et al. The structural and biochemical foundations of thiamin biosynthesis. Annu Rev Biochem 78:569-603 (2009) doi:10.1146/annurev.biochem.78.072407.102340
